ModelSEED model template for microbial. Each reaction is followed by the functional roles that bring it into a model.

H2O + Triacylglycerol (18:1(11Z)/18:1(11Z)/18:0) => H+ + ocdca + 1,2-Diacyl-sn-glycerol (1,2-di-(11Z)-octadecenoyl, 18:1(11Z)/18:1(11Z)) (rxn35112; gapfilling)
H+ + octadecenoate + 1,2-Diacyl-sn-glycerol (1,2-di-(11Z)-octadecenoyl, 18:1(11Z)/18:1(11Z)) => H2O + Triacylglycerol (18:1(11Z)/18:1(11Z)/18:1(11Z)) (rxn35113; gapfilling)
H+ + 1,2-Diacyl-sn-glycerol (1,2-di-(11Z)-octadecenoyl, 18:1(11Z)/18:1(11Z)) + octadecenoate (18:1(9Z)) => H2O + Triacylglycerol (18:1(11Z)/18:1(11Z)/18:1(9Z)) (rxn35114; gapfilling)
H2O + Triacylglycerol (18:1(11Z)/18:1(9Z)/16:0) => H+ + Palmitate + 1,2-Diacyl-sn-glycerol (1-(11Z)-octadecenoyl,2-(9Z)-octadecenoyl, 18:1(11Z)/18:1(9Z)) (rxn35117; gapfilling)
H2O + Triacylglycerol (18:1(11Z)/18:1(9Z)/18:0) => H+ + ocdca + 1,2-Diacyl-sn-glycerol (1-(11Z)-octadecenoyl,2-(9Z)-octadecenoyl, 18:1(11Z)/18:1(9Z)) (rxn35118; gapfilling)
H+ + octadecenoate + 1,2-Diacyl-sn-glycerol (1-(11Z)-octadecenoyl,2-(9Z)-octadecenoyl, 18:1(11Z)/18:1(9Z)) => H2O + Triacylglycerol (18:1(11Z)/18:1(9Z)/18:1(11Z)) (rxn35119; gapfilling)
H+ + 1,2-Diacyl-sn-glycerol (1-(11Z)-octadecenoyl,2-(9Z)-octadecenoyl, 18:1(11Z)/18:1(9Z)) + octadecenoate (18:1(9Z)) => H2O + Triacylglycerol (18:1(11Z)/18:1(9Z)/18:1(9Z)) (rxn35120; gapfilling)
H2O + Triacylglycerol (18:1(9Z)/18:1(11Z)/16:0) => H+ + Palmitate + 1,2-Diacyl-sn-glycerol (1-(9Z)-octadecenoyl,2-(11Z)-octadecenoyl, 18:1(9Z)/18:1(11Z)) (rxn35123; gapfilling)
H2O + Triacylglycerol (18:1(9Z)/18:1(11Z)/18:0) => H+ + ocdca + 1,2-Diacyl-sn-glycerol (1-(9Z)-octadecenoyl,2-(11Z)-octadecenoyl, 18:1(9Z)/18:1(11Z)) (rxn35124; gapfilling)
H+ + octadecenoate + 1,2-Diacyl-sn-glycerol (1-(9Z)-octadecenoyl,2-(11Z)-octadecenoyl, 18:1(9Z)/18:1(11Z)) => H2O + Triacylglycerol (18:1(9Z)/18:1(11Z)/18:1(11Z)) (rxn35125; gapfilling)
H+ + 1,2-Diacyl-sn-glycerol (1-(9Z)-octadecenoyl,2-(11Z)-octadecenoyl, 18:1(9Z)/18:1(11Z)) + octadecenoate (18:1(9Z)) => H2O + Triacylglycerol (18:1(9Z)/18:1(11Z)/18:1(9Z)) (rxn35126; gapfilling)
H2O + Triacylglycerol (18:1(9Z)/18:1(9Z)/16:0) => H+ + Palmitate + 1,2-Diacyl-sn-glycerol (1,2-di-(9Z)-octadecenoyl, 18:1(9Z)/18:1(9Z)) (rxn35129; gapfilling)
H2O + Triacylglycerol (18:1(9Z)/18:1(9Z)/18:0) => H+ + ocdca + 1,2-Diacyl-sn-glycerol (1,2-di-(9Z)-octadecenoyl, 18:1(9Z)/18:1(9Z)) (rxn35130; gapfilling)
H+ + octadecenoate + 1,2-Diacyl-sn-glycerol (1,2-di-(9Z)-octadecenoyl, 18:1(9Z)/18:1(9Z)) => H2O + Triacylglycerol (18:1(9Z)/18:1(9Z)/18:1(11Z)) (rxn35131; gapfilling)
H+ + 1,2-Diacyl-sn-glycerol (1,2-di-(9Z)-octadecenoyl, 18:1(9Z)/18:1(9Z)) + octadecenoate (18:1(9Z)) => H2O + Triacylglycerol (18:1(9Z)/18:1(9Z)/18:1(9Z)) (rxn35132; gapfilling)
3 S-Adenosyl-L-methionine + diacylglycerolhomoserine (16:0/18:1(11Z)) => 3 S-Adenosyl-homocysteine + 3 H+ + diacylglyceryl-N,N,N-trimethylhomoserine (16:0/18:1(11Z)) (rxn35135; gapfilling)
3 S-Adenosyl-L-methionine + diacylglycerolhomoserine (16:0/18:1(9Z)) => 3 S-Adenosyl-homocysteine + 3 H+ + diacylglyceryl-N,N,N-trimethylhomoserine (16:0/18:1(9Z)) (rxn35136; gapfilling)
3 S-Adenosyl-L-methionine + diacylglycerolhomoserine (18:1(11Z)/18:1(11Z)) => 3 S-Adenosyl-homocysteine + 3 H+ + diacylglyceryl-N,N,N-trimethylhomoserine (18:1(11Z)/18:1(11Z)) (rxn35137; gapfilling)
3 S-Adenosyl-L-methionine + diacylglycerolhomoserine (18:1(11Z)/18:1(9Z)) => 3 S-Adenosyl-homocysteine + 3 H+ + diacylglyceryl-N,N,N-trimethylhomoserine (18:1(11Z)/18:1(9Z)) (rxn35138; gapfilling)
3 S-Adenosyl-L-methionine + diacylglycerolhomoserine (18:1(9Z)/18:1(11Z)) => 3 S-Adenosyl-homocysteine + 3 H+ + diacylglyceryl-N,N,N-trimethylhomoserine (18:1(9Z)/18:1(11Z)) (rxn35139; gapfilling)
3 S-Adenosyl-L-methionine + diacylglycerolhomoserine (18:1(9Z)/18:1(9Z)) => 3 S-Adenosyl-homocysteine + 3 H+ + diacylglyceryl-N,N,N-trimethylhomoserine (18:1(9Z)/18:1(9Z)) (rxn35140; gapfilling)
Oleoyl-CoA + L-2-Lysophosphatidylethanolamine <=> CoA + phosphatidylethanolamine (18:0/18:1(9Z)) (rxn35142; gapfilling)
L-2-Lysophosphatidylethanolamine + linoleic coenzyme A <=> CoA + phosphatidylethanolamine (18:0/18:2(9Z,12Z)) (rxn35143; gapfilling)
L-2-Lysophosphatidylethanolamine + pinolenyl-coa <=> CoA + phosphatidylethanolamine (18:0/18:3(5Z,9Z,12Z)) (rxn35144; gapfilling)
L-2-Lysophosphatidylethanolamine + coniferonyl-coa <=> CoA + phosphatidylethanolamine (18:0/18:4(5Z,9Z,12Z,15Z)) (rxn35145; gapfilling)
Oleoyl-CoA + 1-Acyl-sn-glycero-3-phosphoethanolamine (18:1(11Z)) => CoA + phosphatidylethanolamine (18:1(11Z)/18:1(9Z)) (rxn35146; gapfilling)
1-Acyl-sn-glycero-3-phosphoethanolamine (18:1(11Z)) + linoleic coenzyme A => CoA + phosphatidylethanolamine (18:1(11Z)/18:2(9Z,12Z)) (rxn35147; gapfilling)
1-Acyl-sn-glycero-3-phosphoethanolamine (18:1(11Z)) + pinolenyl-coa => CoA + phosphatidylethanolamine (18:1(11Z)/18:3(5Z,9Z,12Z)) (rxn35148; gapfilling)
1-Acyl-sn-glycero-3-phosphoethanolamine (18:1(11Z)) + coniferonyl-coa => CoA + phosphatidylethanolamine (18:1(11Z)/18:4(5Z,9Z,12Z,15Z)) (rxn35149; gapfilling)
Oleoyl-CoA + 1-Acyl-sn-glycero-3-phosphoethanolamine (18:1(9Z)) => CoA + phosphatidylethanolamine (18:1(9Z)/18:1(9Z)) (rxn35150; gapfilling)
1-Acyl-sn-glycero-3-phosphoethanolamine (18:1(9Z)) + linoleic coenzyme A => CoA + phosphatidylethanolamine (18:1(9Z)/18:2(9Z,12Z)) (rxn35151; gapfilling)
1-Acyl-sn-glycero-3-phosphoethanolamine (18:1(9Z)) + pinolenyl-coa => CoA + phosphatidylethanolamine (18:1(9Z)/18:3(5Z,9Z,12Z)) (rxn35152; gapfilling)
1-Acyl-sn-glycero-3-phosphoethanolamine (18:1(9Z)) + coniferonyl-coa => CoA + phosphatidylethanolamine (18:1(9Z)/18:4(5Z,9Z,12Z,15Z)) (rxn35153; gapfilling)
L-Inositol + CDP-1-(9Z)-octadecenoyl,2-hexadecanoyl-sn-glycerol => CMP + 2 H+ + 1-Phosphatidyl-D-myo-inositol (1-(11Z)-octadecenoyl,2-hexadecanoyl, 18:1(11Z)/16:0) (rxn35155; gapfilling)
L-Inositol + CDP-1-(11Z)-octadecenoyl,2-hexadecanoyl-sn-glycerol => CMP + 2 H+ + 1-Phosphatidyl-D-myo-inositol (1-(9Z)-octadecenoyl,2-hexadecanoyl, 18:1(9Z)/16:0) (rxn35156; gapfilling)
PPi + CDP-1-(9Z)-octadecenoyl,2-hexadecanoyl-sn-glycerol => CTP + 3 H+ + 1-(11Z)-octadecenoyl,2-hexadecanoyl-sn-glycerol 3-phosphate (rxn35157; gapfilling)
PPi + CDP-1-(11Z)-octadecenoyl,2-hexadecanoyl-sn-glycerol => CTP + 3 H+ + 1-(9Z)-octadecenoyl,2-hexadecanoyl-sn-glycerol 3-phosphate (rxn35159; gapfilling)
CMP + H+ + phosphatidylethanolamine (18:0/18:1(9Z)) => CDPethanolamine + 1,2-Diacyl-sn-glycerol (1-octadecanoyl,2-(9Z)-octadecenoyl, 18:0/18:1(9Z)) (rxn35161; gapfilling)
CMP + H+ + phosphatidylethanolamine (18:1(11Z)/18:1(9Z)) => CDPethanolamine + 1,2-Diacyl-sn-glycerol (1-(11Z)-octadecenoyl,2-(9Z)-octadecenoyl, 18:1(11Z)/18:1(9Z)) (rxn35162; gapfilling)
CMP + H+ + phosphatidylethanolamine (18:1(9Z)/18:1(9Z)) => CDPethanolamine + 1,2-Diacyl-sn-glycerol (1,2-di-(9Z)-octadecenoyl, 18:1(9Z)/18:1(9Z)) (rxn35163; gapfilling)
H2O + 1-Acyl-sn-glycero-3-phosphoethanolamine (18:1(11Z)) => H+ + Glycerophosphoethanolamine + octadecenoate (rxn35166; gapfilling)
H2O + 1-Acyl-sn-glycero-3-phosphoethanolamine (18:1(9Z)) => H+ + Glycerophosphoethanolamine + octadecenoate (18:1(9Z)) (rxn35167; gapfilling)
4 NADPH + O2 + Oxidizedferredoxin + Phosphatidylglycerol (1-(11Z)-octadecenoyl,2-hexadecanoyl, 18:1(11Z)/16:0) => 2 H2O + 4 NADP + Reducedferredoxin + Phosphatidylglycerol (1-(11Z)-octadecenoyl,2-(3E)-hexadecenoyl, 18:1(11Z)/16:1(3E)) (rxn35169; gapfilling)
4 NADPH + O2 + Oxidizedferredoxin + Phosphatidylglycerol (1-(9Z)-octadecenoyl,2-hexadecanoyl, 18:1(9Z)/16:0) => 2 H2O + 4 NADP + Reducedferredoxin + Phosphatidylglycerol (1-(9Z)-octadecenoyl,2-(3E)-hexadecenoyl, 18:1(9Z)/16:1(3E)) (rxn35170; gapfilling)
4 NADPH + O2 + Oxidizedferredoxin + Phosphatidylglycerol (1-(9Z,12Z)-octadecadienoyl,2-hexadecanoyl, 18:2(9Z,12Z)/16:0) => 2 H2O + 4 NADP + Reducedferredoxin + Phosphatidylglycerol (1-(9Z,12Z)-octadecadienoyl,2-(3E)-hexadecenoyl, 18:2(9Z,12Z)/16:1(3E)) (rxn35171; gapfilling)
4 NADPH + O2 + Oxidizedferredoxin + Phosphatidylglycerol (1-(9Z,12Z,15Z)-octadecatrienoyl,2-hexadecanoyl, 18:3(9Z,12Z,15Z)/16:0) => 2 H2O + 4 NADP + Reducedferredoxin + Phosphatidylglycerol (1-(9Z,12Z,15Z)-octadecatrienoyl,2-(3E)-hexadecenoyl, 18:3(9Z,12Z,15Z)/16:1(3E)) (rxn35172; gapfilling)
H2O + Phosphatidylglycerophosphate (1-(11Z)-octadecenoyl,2-hexadecanoyl, 18:1(11Z)/16:0) => Phosphate + 2 H+ + Phosphatidylglycerol (1-(11Z)-octadecenoyl,2-hexadecanoyl, 18:1(11Z)/16:0) (rxn35173; gapfilling)
H2O + Phosphatidylglycerophosphate (1-(9Z)-octadecenoyl,2-hexadecanoyl, 18:1(9Z)/16:0) => Phosphate + 2 H+ + Phosphatidylglycerol (1-(9Z)-octadecenoyl,2-hexadecanoyl, 18:1(9Z)/16:0) (rxn35175; gapfilling)
Glycerol-3-phosphate + CDP-1-(9Z)-octadecenoyl,2-hexadecanoyl-sn-glycerol => CMP + Phosphatidylglycerophosphate (1-(11Z)-octadecenoyl,2-hexadecanoyl, 18:1(11Z)/16:0) (rxn35177; gapfilling)
Glycerol-3-phosphate + CDP-1-(11Z)-octadecenoyl,2-hexadecanoyl-sn-glycerol => CMP + Phosphatidylglycerophosphate (1-(9Z)-octadecenoyl,2-hexadecanoyl, 18:1(9Z)/16:0) (rxn35179; gapfilling)
4 NADPH + O2 + Oxidizedferredoxin + Phosphatidylglycerol (1-(9Z,12Z)-octadecadienoyl,2-hexadecanoyl, 18:2(9Z,12Z)/16:0) => 2 H2O + 4 NADP + Reducedferredoxin + Phosphatidylglycerol (1-(9Z,12Z,15Z)-octadecatrienoyl,2-hexadecanoyl, 18:3(9Z,12Z,15Z)/16:0) (rxn35181; gapfilling)
4 NADPH + O2 + Oxidizedferredoxin + Phosphatidylglycerol (1-(9Z)-octadecenoyl,2-hexadecanoyl, 18:1(9Z)/16:0) => 2 H2O + 4 NADP + Reducedferredoxin + Phosphatidylglycerol (1-(9Z,12Z)-octadecadienoyl,2-hexadecanoyl, 18:2(9Z,12Z)/16:0) (rxn35182; gapfilling)
H2O + phosphatidylethanolamine (18:0/18:1(9Z)) <=> H+ + L-2-Lysophosphatidylethanolamine + octadecenoate (18:1(9Z)) (rxn35183; gapfilling)
H2O + phosphatidylethanolamine (18:0/18:2(9Z,12Z)) <=> H+ + L-2-Lysophosphatidylethanolamine + linoleic acid (all cis C18:2) n-6 (rxn35184; gapfilling)
H+ + 1-Acyl-sn-glycero-3-phosphoethanolamine (18:1(11Z)) + octadecenoate (18:1(9Z)) => H2O + phosphatidylethanolamine (18:1(11Z)/18:1(9Z)) (rxn35187; gapfilling)
H+ + 1-Acyl-sn-glycero-3-phosphoethanolamine (18:1(11Z)) + linoleic acid (all cis C18:2) n-6 => H2O + phosphatidylethanolamine (18:1(11Z)/18:2(9Z,12Z)) (rxn35188; gapfilling)
H+ + 1-Acyl-sn-glycero-3-phosphoethanolamine (18:1(9Z)) + octadecenoate (18:1(9Z)) => H2O + phosphatidylethanolamine (18:1(9Z)/18:1(9Z)) (rxn35191; gapfilling)
H+ + 1-Acyl-sn-glycero-3-phosphoethanolamine (18:1(9Z)) + linoleic acid (all cis C18:2) n-6 => H2O + phosphatidylethanolamine (18:1(9Z)/18:2(9Z,12Z)) (rxn35192; gapfilling)
H2O + phosphatidylethanolamine (18:0/18:1(9Z)) <=> H+ + Aminoethanol + 1-octadecanoyl,2-(9Z)-octadecenoyl-sn-glycerol 3-phosphate (rxn35196; gapfilling)
H2O + phosphatidylethanolamine (18:0/18:2(9Z,12Z)) <=> H+ + Aminoethanol + 1-octadecanoyl,2-(9Z,12Z)-octadecadienoyl-sn-glycerol 3-phosphate (rxn35197; gapfilling)
H2O + phosphatidylethanolamine (18:0/18:3(5Z,9Z,12Z)) <=> H+ + Aminoethanol + 1-octadecanoyl,2-(5Z,9Z,12Z)-octadecatrienoyl-sn-glycerol 3-phosphate (rxn35198; gapfilling)
H2O + phosphatidylethanolamine (18:0/18:4(5Z,9Z,12Z,15Z)) <=> H+ + Aminoethanol + 1-octadecanoyl,2-(5Z,9Z,12Z,15Z)-octadecatetraenoyl-sn-glycerol 3-phosphate (rxn35199; gapfilling)
H2O + phosphatidylethanolamine (18:1(11Z)/18:1(9Z)) <=> H+ + Aminoethanol + 1-(11Z)-octadecenoyl,2-(9Z)-octadecenoyl-sn-glycerol 3-phosphate (rxn35200; gapfilling)
H2O + phosphatidylethanolamine (18:1(11Z)/18:2(9Z,12Z)) <=> H+ + Aminoethanol + 1-(11Z)-octadecenoyl,2-(9Z,12Z)-octadecadienoyl-sn-glycerol 3-phosphate (rxn35201; gapfilling)
H2O + phosphatidylethanolamine (18:1(11Z)/18:3(5Z,9Z,12Z)) <=> H+ + Aminoethanol + 1-(11Z)-octadecenoyl,2-(5Z,9Z,12Z)-octadecatrienoyl-sn-glycerol 3-phosphate (rxn35202; gapfilling)
H2O + phosphatidylethanolamine (18:1(11Z)/18:4(5Z,9Z,12Z,15Z)) <=> H+ + Aminoethanol + 1-(11Z)-octadecenoyl,2-(5Z,9Z,12Z,15Z)-octadecatetraenoyl-sn-glycerol 3-phosphate (rxn35203; gapfilling)
H2O + phosphatidylethanolamine (18:1(9Z)/18:1(9Z)) <=> H+ + Aminoethanol + 1,2-di-(9Z)-octadecenoyl-sn-glycerol 3-phosphate (rxn35204; gapfilling)
H2O + phosphatidylethanolamine (18:1(9Z)/18:2(9Z,12Z)) <=> H+ + Aminoethanol + 1-(9Z)-octadecenoyl,2-(9Z,12Z)-octadecadienoyl-sn-glycerol 3-phosphate (rxn35205; gapfilling)
H2O + phosphatidylethanolamine (18:1(9Z)/18:3(5Z,9Z,12Z)) <=> H+ + Aminoethanol + 1-(9Z)-octadecenoyl,2-(5Z,9Z,12Z)-octadecatrienoyl-sn-glycerol 3-phosphate (rxn35206; gapfilling)
H2O + phosphatidylethanolamine (18:1(9Z)/18:4(5Z,9Z,12Z,15Z)) <=> H+ + Aminoethanol + 1-(9Z)-octadecenoyl,2-(5Z,9Z,12Z,15Z)-octadecatetraenoyl-sn-glycerol 3-phosphate (rxn35207; gapfilling)
H2O + phosphatidylethanolamine (18:2(9Z,12Z)/18:3(5Z,9Z,12Z)) <=> H+ + Aminoethanol + 1-(9Z,12Z)-octadecadienoyl,2-(5Z,9Z,12Z)-octadecatrienoyl-sn-glycerol 3-phosphate (rxn35208; gapfilling)
Glycolate + Oxidizedferredoxin <=> Glyoxalate + 2 H+ + Reducedferredoxin (rxn35210; gapfilling)
GDP + H+ + Asn(-b1)GlcNAc(4-b1)GlcNAc(4-b1)Man[(6-a1)Man[(6-a1)Man(2-a1)Man](3-a1)Man](3-a1)Man[(6-a1)Man](2-a1)Man(2-a1)Man => GDP-mannose + Asn(-b1)GlcNAc(4-b1)GlcNAc(4-b1)Man[(6-a1)Man[(6-a1)Man(2-a1)Man](3-a1)Man](3-a1)Man(2-a1)Man(2-a1)Man (rxn35248; gapfilling)
H2O + Asn(-b1)GlcNAc(4-b1)GlcNAc(4-b1)Man[(6-a1)Man[(6-a1)Man(2-a1)Man](3-a1)Man(2-a1)Man](3-a1)Man(2-a1)Man(2-a1)Man => D-Mannose + Asn(-b1)GlcNAc(4-b1)GlcNAc(4-b1)Man[(6-a1)Man[(6-a1)Man(2-a1)Man](3-a1)Man](3-a1)Man(2-a1)Man(2-a1)Man (rxn35249; gapfilling)
2 H+ + 13(S)-HPODE => H2O + 13(S)-HODE (rxn35270; gapfilling)
O2 + linoleic acid (all cis C18:2) n-6 => 13(S)-HPODE (rxn35271; gapfilling)
H2O + FAD + CO <=> CO2 + H+ + FADH2 (rxn35273; gapfilling)
H2O + O2 + Methanamine => NH3 + H2O2 + Formaldehyde (rxn35274; gapfilling)
GDP + H+ + PP-Dol(-a1)GlcNAc(4-b1)GlcNAc(4-b1)Man => GDP-mannose + PP-Dol(-a1)GlcNAc(4-b1)GlcNAc (rxn35285; gapfilling)
GDP + H+ + PP-Dol(-a1)GlcNAc(4-b1)GlcNAc(4-b1)Man[(6-a1)Man](3-a1)Man(2-a1)Man => GDP-mannose + PP-Dol(-a1)GlcNAc(4-b1)GlcNAc(4-b1)Man[(6-a1)Man](3-a1)Man (rxn35293; gapfilling)
GDP + H+ + PP-Dol(-a1)GlcNAc(4-b1)GlcNAc(4-b1)Man[(6-a1)Man](3-a1)Man(2-a1)Man(2-a1)Man => GDP-mannose + PP-Dol(-a1)GlcNAc(4-b1)GlcNAc(4-b1)Man[(6-a1)Man](3-a1)Man(2-a1)Man (rxn35294; gapfilling)
GDP + H+ + PP-Dol(-a1)GlcNAc(4-b1)GlcNAc(4-b1)Man(3-a1)Man => GDP-mannose + PP-Dol(-a1)GlcNAc(4-b1)GlcNAc(4-b1)Man (rxn35297; gapfilling)
GDP + H+ + PP-Dol(-a1)GlcNAc(4-b1)GlcNAc(4-b1)Man[(6-a1)Man](3-a1)Man => GDP-mannose + PP-Dol(-a1)GlcNAc(4-b1)GlcNAc(4-b1)Man(3-a1)Man (rxn35298; gapfilling)
UDP + H+ + PP-Dol(-a1)GlcNAc(4-b1)GlcNAc => UDP-N-acetylglucosamine + PP-Dol(-a1)GlcNAc (rxn35300; gapfilling)
H2O + Asn(-b1)GlcNAc(4-b1)GlcNAc(4-b1)Man[(6-a1)Man[(6-a1)Man(2-a1)Man](3-a1)Man(2-a1)Man](3-a1)Man(2-a1)Man(2-a1)Man(3-a1)Glc(3-a1)Glc => alpha-D-Glucose + Asn(-b1)GlcNAc(4-b1)GlcNAc(4-b1)Man[(6-a1)Man[(6-a1)Man(2-a1)Man](3-a1)Man(2-a1)Man](3-a1)Man(2-a1)Man(2-a1)Man(3-a1)Glc (rxn35303; gapfilling)
H2O + Asn(-b1)GlcNAc(4-b1)GlcNAc(4-b1)Man[(6-a1)Man[(6-a1)Man(2-a1)Man](3-a1)Man(2-a1)Man](3-a1)Man(2-a1)Man(2-a1)Man(3-a1)Glc(3-a1)Glc => beta-D-Glucose + Asn(-b1)GlcNAc(4-b1)GlcNAc(4-b1)Man[(6-a1)Man[(6-a1)Man(2-a1)Man](3-a1)Man(2-a1)Man](3-a1)Man(2-a1)Man(2-a1)Man(3-a1)Glc (rxn35304; gapfilling)
H2O + Asn(-b1)GlcNAc(4-b1)GlcNAc(4-b1)Man[(6-a1)Man[(6-a1)Man(2-a1)Man](3-a1)Man(2-a1)Man](3-a1)Man(2-a1)Man(2-a1)Man(3-a1)Glc => alpha-D-Glucose + Asn(-b1)GlcNAc(4-b1)GlcNAc(4-b1)Man[(6-a1)Man[(6-a1)Man(2-a1)Man](3-a1)Man(2-a1)Man](3-a1)Man(2-a1)Man(2-a1)Man (rxn35305; gapfilling)
H2O + Asn(-b1)GlcNAc(4-b1)GlcNAc(4-b1)Man[(6-a1)Man[(6-a1)Man(2-a1)Man](3-a1)Man(2-a1)Man](3-a1)Man(2-a1)Man(2-a1)Man(3-a1)Glc => beta-D-Glucose + Asn(-b1)GlcNAc(4-b1)GlcNAc(4-b1)Man[(6-a1)Man[(6-a1)Man(2-a1)Man](3-a1)Man(2-a1)Man](3-a1)Man(2-a1)Man(2-a1)Man (rxn35306; gapfilling)
4 H2O + Asn(-b1)GlcNAc(4-b1)GlcNAc(4-b1)Man[(6-a1)Man[(6-a1)Man(2-a1)Man](3-a1)Man(2-a1)Man](3-a1)Man(2-a1)Man(2-a1)Man => 4 D-Mannose + Asn(-b1)GlcNAc(4-b1)GlcNAc(4-b1)Man[(6-a1)Man[(6-a1)Man](3-a1)Man](3-a1)Man (rxn35307; gapfilling)
2 H2O + Asn(-b1)GlcNAc(4-b1)GlcNAc(4-b1)Man[(6-a1)Man[(6-a1)Man](3-a1)Man](3-a1)Man => 2 D-Mannose + Asn(-b1)GlcNAc(4-b1)GlcNAc(4-b1)Man[(6-a1)Man](3-a1)Man (rxn35308; gapfilling)
7 H+ + Nitrite + 6 Reducedferredoxin => 2 H2O + NH3 + 6 Oxidizedferredoxin (rxn35317; gapfilling)
H2O + 4-Oxoglutaramate => NH3 + 2-Oxoglutarate (rxn35319; gapfilling)
UDP + Hyp(4-b1)Ara(2-a1)Gal => UDP-galactose + Hyp(4-b1)Ara (rxn35321; gapfilling)
UDP + Hyp(4-b1)Ara(2-b1)Ara(2-a1)Gal => UDP-galactose + Hyp(4-b1)Ara(2-b1)Ara (rxn35322; gapfilling)
UDP + Hyp(4-b1)Ara(2-b1)Ara[(2-a1)Gal](3-a1)Gal => UDP-galactose + Hyp(4-b1)Ara[(2-b1)Ara](3-a1)Gal (rxn35323; gapfilling)
UDP + Hyp(4-b1)Ara[(2-b1)Ara](3-a1)Gal(2-b1)Ara(2-a1)Gal => UDP-galactose + Hyp(4-b1)Ara[(2-b1)Ara](3-a1)Gal(2-b1)Ara (rxn35324; gapfilling)
UDP + Hyp(4-b1)Ara(2-b1)Ara(2-b1)Ara(2-a1)Gal => UDP-galactose + Hyp(4-b1)Ara(2-b1)Ara(2-b1)Ara (rxn35325; gapfilling)
UDP + Hyp(4-b1)Ara[(2-b1)Ara(2-a1)Gal](3-a1)Gal(2-b1)Ara => UDP-galactose + Hyp(4-b1)Ara[(2-b1)Ara](3-a1)Gal(2-b1)Ara (rxn35326; gapfilling)
UDP + Hyp(4-b1)Ara(2-b1)Ara[(2-a1)Gal](3-a1)Gal => UDP-galactose + Hyp(4-b1)Ara(2-b1)Ara(2-a1)Gal (rxn35327; gapfilling)
UDP + Hyp(4-b1)Ara[(2-b1)Ara(2-a1)Gal(2-b1)Ara](3-a1)Gal => UDP-galactose + Hyp(4-b1)Ara(2-b1)Ara(2-a1)Gal(5-b1)Ara (rxn35328; gapfilling)
UDP + Hyp(4-b1)Ara[(2-b1)Ara](3-a1)Gal => UDP-galactose + Hyp(4-b1)Ara(2-b1)Ara (rxn35330; gapfilling)
UDP + Hyp(4-b1)Ara(2-b1)Ara[(2-b1)Ara](3-a1)Gal => UDP-galactose + Hyp(4-b1)Ara(2-b1)Ara(2-b1)Ara (rxn35331; gapfilling)
S-Adenosyl-L-methionine + Hyp(4-b1)Ara(2-b1)Ara(2-a1)Gal(5-b1)Ara => S-Adenosyl-homocysteine + H+ + Hyp(4-b1)Ara(2-b1)Ara(2-a1)Gal(5-b1)MeAra (rxn35332; gapfilling)
UDP + Hyp(4-a1)Gal => UDP-galactose + trans-4-Hydroxy-L-proline (rxn35333; gapfilling)
UDP + Hyp(4-b1)Ara(2-b1)Ara => UDP-L-arabinose + Hyp(4-b1)Ara (rxn35334; gapfilling)
UDP + Hyp(4-b1)Ara[(2-b1)Ara(2-a1)Gal(2-b1)Ara](3-a1)Gal => UDP-L-arabinose + Hyp(4-b1)Ara(2-b1)Ara[(2-a1)Gal](3-a1)Gal (rxn35335; gapfilling)
UDP + Hyp(4-b1)Ara[(2-b1)Ara](3-a1)Gal(2-b1)Ara => UDP-L-arabinose + Hyp(4-b1)Ara[(2-b1)Ara](3-a1)Gal (rxn35336; gapfilling)
UDP + Hyp(4-b1)Ara(2-b1)Ara(2-b1)Ara => UDP-L-arabinose + Hyp(4-b1)Ara(2-b1)Ara (rxn35337; gapfilling)
UDP + Hyp(4-b1)Ara[(2-b1)Ara(2-a1)Gal](3-a1)Gal(2-b1)Ara => UDP-L-arabinose + Hyp(4-b1)Ara(2-b1)Ara[(2-a1)Gal](3-a1)Gal (rxn35338; gapfilling)
UDP + Hyp(4-b1)Ara => UDP-L-arabinose + trans-4-Hydroxy-L-proline (rxn35339; gapfilling)
UDP + Hyp(4-b1)Ara(2-b1)Ara(2-a1)Gal(5-b1)Ara => UDP-L-arabinose + Hyp(4-b1)Ara(2-b1)Ara(2-a1)Gal (rxn35340; gapfilling)
S-Adenosyl-L-methionine + Hyp(4-b1)Ara(2-b1)Ara[(2-a1)Gal](3-a1)Gal => S-Adenosyl-homocysteine + H+ + Hyp(4-b1)Ara(2-b1)Ara[(2-a1)Gal](3-a1)MeGal (rxn35341; gapfilling)
S-Adenosyl-L-methionine + Hyp(4-b1)Ara(2-b1)Ara(2-a1)Gal => S-Adenosyl-homocysteine + H+ + Hyp(4-b1)Ara(2-b1)Ara(2-a1)MeGal (rxn35342; gapfilling)
NH3 + Chorismate => H2O + Pyruvate + H+ + Anthranilate (rxn35359; gapfilling)
H2O + 2 H+ + N-Carbamoylputrescine => CO2 + NH3 + Putrescine (rxn35372; gapfilling)
H2O + O2 + Putrescine => NH3 + H2O2 + 4-Aminobutanal (rxn35374; gapfilling)
Fe+3 + Apoferritin <=> Transferrin[Fe(III)]2 (rxn35375; gapfilling)
NADPH + O2 + H+ + Magnesium protoporphyrin IX monomethyl ester <=> H2O + NADP + 13(1)-Hydroxy-Mg-protoporphyrin IX 13-monomethyl ester (rxn35400; gapfilling)
S-Adenosyl-L-methionine + Mg-protoporphyrin IX <=> S-Adenosyl-homocysteine + H+ + Magnesium protoporphyrin IX monomethyl ester (rxn35403; gapfilling)
NADP + UroporphyrinogenIII <=> NADPH + 5 H+ + Uroporphyrin III (rxn35414; gapfilling)
Adenosine 3-5-bisphosphate + Protein L-tyrosine sulfate => 3-phosphoadenylylsulfate + L-Tyrosine (rxn35445; gapfilling)
Acetate + H+ + 11-cis-Retinol => H2O + all-trans-Retinyl acetate (rxn35462; gapfilling)
Acetyl-CoA + Retinol => CoA + all-trans-Retinyl acetate (rxn35463; gapfilling)
NADPH + H+ + Retinol => NADP + 13,14-Dihydroretinol (rxn35464; gapfilling)
H2O + 3 O2 + NH3 + Nicotinate ribonucleotide + Dimethylbenzimidazole => Phosphate + 3 Formate + 4 H+ + Riboflavin (rxn35472; gapfilling)
alpha-D-Ribose 5-phosphate => Formate + H+ + 3-4-dihydroxy-2-butanone4-phosphate (rxn35475; gapfilling)
O-Acetyl-L-homoserine + Selenocysteine <=> Acetate + Selenocystathionine (rxn35477; gapfilling)
H+ + O-Phospho-L-homoserine + Selenocysteine <=> Phosphate + Selenocystathionine (rxn35481; gapfilling)
Pyridoxine phosphate + Selenocysteine <=> Pyridoxal phosphate + L-Alanine + H+ + Selenide (rxn35484; gapfilling)
H2O + Selenocystathionine <=> NH3 + Pyruvate + H+ + Selenohomocysteine (rxn35485; gapfilling)
O-Succinyl-L-homoserine + Selenocysteine <=> Succinate + Selenocystathionine (rxn35489; gapfilling)
7 Isopentenyldiphosphate + trans,trans,cis-Geranylgeranyl diphosphate => 7 PPi + Dehydrodolichol diphosphate (rxn35520; gapfilling)
2-Oxobutyrate + 2-Hydroxyethyl-ThPP <=> TPP + 2-Aceto-2-hydroxybutanoate (rxn35526; gapfilling)
2-Aceto-2-hydroxybutanoate <=> (R)-3-Hydroxy-3-methyl-2-oxopentanoate (rxn35529; gapfilling)
NADPH + H+ + (R)-3-Hydroxy-3-methyl-2-oxopentanoate <=> NADP + 2,3-Dihydroxy-3-methylvalerate (rxn35531; gapfilling)
Lipoamide + 2-Methyl-1-hydroxybutyl-TPP <=> TPP + S-(2-Methylbutanoyl)-dihydrolipoamide (rxn35550; gapfilling)
Lipoamide + 3-Methyl-1-hydroxybutyl-TPP <=> TPP + S-(3-Methylbutanoyl)-dihydrolipoamide (rxn35552; gapfilling)
ATP + L-Aspartate + 5'-Phosphoribosyl-4-carboxy-5-aminoimidazole => ADP + Phosphate + 2 H+ + SAICAR (rxn35571; gapfilling)
SAICAR <=> Fumarate + AICAR (rxn35572; gapfilling)
Quinate + Vitamin K1 => 5-Dehydroquinate + Phytonadiol (rxn35592; gapfilling)
Quinate + p-Benzosemiquinone => H+ + Quinol + 5-Dehydroquinate (rxn35593; gapfilling)
Quinate + 2-Demethylmenaquinone 8 => 5-Dehydroquinate + 2-Demethylmenaquinol 8 (rxn35594; gapfilling)
Quinate + Ubiquinone-8 => 5-Dehydroquinate + Ubiquinol-8 (rxn35596; gapfilling)
Quinate + Ubiquinone-9 => 5-Dehydroquinate + ubiquinol(9) (rxn35597; gapfilling)
Quinate + Ubidecarenone => 5-Dehydroquinate + ubiquinol(10) (rxn35598; gapfilling)
beta-D-Glucose + beta-D-Fructose <=> Gluconolactone + Sorbitol (rxn35606; gapfilling)
H+ + Vitamin K1 + Reduced nicotinamide riboside => N-Ribosylnicotinamide + Phytonadiol (rxn35608; gapfilling)
Reduced nicotinamide riboside + p-Benzosemiquinone => Quinol + N-Ribosylnicotinamide (rxn35609; gapfilling)
H+ + Reduced nicotinamide riboside + 2-Demethylmenaquinone 8 => N-Ribosylnicotinamide + 2-Demethylmenaquinol 8 (rxn35610; gapfilling)
H+ + Reduced nicotinamide riboside + Ubiquinone-8 => N-Ribosylnicotinamide + Ubiquinol-8 (rxn35612; gapfilling)
H+ + Ubiquinone-9 + Reduced nicotinamide riboside => N-Ribosylnicotinamide + ubiquinol(9) (rxn35613; gapfilling)
H+ + Ubidecarenone + Reduced nicotinamide riboside => N-Ribosylnicotinamide + ubiquinol(10) (rxn35614; gapfilling)
NADH + O2 + H+ + Flavaprenin => H2O + NAD + Leachianone G (rxn35615; gapfilling)
NADPH + O2 + H+ + CMP-N-acetylneuraminate => H2O + NADP + CMP-NeuNGc (rxn35619; gapfilling)
NADH + O2 + H+ + CMP-N-acetylneuraminate => H2O + NAD + CMP-NeuNGc (rxn35620; gapfilling)
NADH + O2 + 4'-Hydroxyacetophenone => H2O + NAD + 4-Hydroxyphenylacetate (rxn35621; gapfilling)
NADH + O2 + H+ + Lithocholate => H2O + NAD + Murideoxycholic acid (rxn35627; gapfilling)
NADH + O2 + H+ + 5beta-Cholestane-3alpha,7alpha-diol => H2O + NAD + 3alpha,7alpha,12alpha-Trihydroxycoprostane (rxn35628; gapfilling)
NADPH + O2 + H+ + Linoleate => 2 H2O + NADP + Crepenynate (rxn35631; gapfilling)
NADH + O2 + H+ + Linoleate => 2 H2O + NAD + Crepenynate (rxn35632; gapfilling)
H2O + Phenylacetyl-CoA + 2 Vitamin K1 => Phenylglyoxylyl-CoA + 2 Phytonadiol (rxn35635; gapfilling)
H2O + Phenylacetyl-CoA + 2 p-Benzosemiquinone => 2 H+ + 2 Quinol + Phenylglyoxylyl-CoA (rxn35636; gapfilling)
H2O + Phenylacetyl-CoA + 2 2-Demethylmenaquinone 8 => Phenylglyoxylyl-CoA + 2 2-Demethylmenaquinol 8 (rxn35637; gapfilling)
H2O + Phenylacetyl-CoA + 2 Ubiquinone-8 <=> Phenylglyoxylyl-CoA + 2 Ubiquinol-8 (rxn35639; gapfilling)
H2O + Phenylacetyl-CoA + 2 Ubiquinone-9 <=> Phenylglyoxylyl-CoA + 2 ubiquinol(9) (rxn35640; gapfilling)
H2O + Phenylacetyl-CoA + 2 Ubidecarenone <=> Phenylglyoxylyl-CoA + 2 ubiquinol(10) (rxn35641; gapfilling)
2 NAD + (-)-Epigallocatechin <=> 2 NADH + 3 H+ + Ephdine (rxn35644; gapfilling)
2 NAD + (-)-Epicatechin <=> 2 NADH + 3 H+ + IdB 1027 (rxn35650; gapfilling)
2 H2S2O3 + Vitamin K1 => Tetrathionate + Phytonadiol (rxn35651; gapfilling)
2 H2S2O3 + p-Benzosemiquinone => H+ + Quinol + Tetrathionate (rxn35652; gapfilling)
2 H2S2O3 + 2-Demethylmenaquinone 8 => Tetrathionate + 2-Demethylmenaquinol 8 (rxn35653; gapfilling)
2 H2S2O3 + Ubiquinone-8 <=> Tetrathionate + Ubiquinol-8 (rxn35655; gapfilling)
2 H2S2O3 + Ubiquinone-9 <=> Tetrathionate + ubiquinol(9) (rxn35656; gapfilling)
2 H2S2O3 + Ubidecarenone <=> Tetrathionate + ubiquinol(10) (rxn35657; gapfilling)
UTP + H+ + L-Fuculose1-phosphate <=> PPi + UDP-fucose (rxn35667; gapfilling)
UTP + H+ + L-Xylulose 1-phosphate <=> PPi + UDP-D-xylulose (rxn35668; gapfilling)
UTP + H+ + alpha-L-galactose-1-phosphate <=> PPi + UDP-galactose (rxn35669; gapfilling)
UTP + H+ + N-Acetyl-D-glucosamine1-phosphate <=> PPi + UDP-N-acetyl-D-mannosamine (rxn35670; gapfilling)
L-Inositol + CDP-1,2-dipalmitoylglycerol => CMP + H+ + dipalmitoyl-L-1-phosphatidyl-inositol (rxn35671; gapfilling)
H2O + 3-Ketosucrose => 3-dehydro-alpha-D-glucose + beta-D-Fructose (rxn35676; gapfilling)
2 NADP + 9-Fluorenol <=> 2 NADPH + 9-Fluorenone (rxn35681; gapfilling)
2 NAD + 9-Fluorenol <=> 2 NADH + 9-Fluorenone (rxn35682; gapfilling)
O2 + Behenoyl-CoA => H2O2 + (2E)-docosenoyl-CoA (rxn35686; gapfilling)
O2 + Icosanoyl-CoA => H2O2 + (2E)-arachidoenoyl-CoA (rxn35688; gapfilling)
O2 + cerotoyl-CoA => H2O2 + (2E)-cerotenoyl-CoA (rxn35689; gapfilling)
NADP + 2-Ethyl-1-hexanol <=> NADPH + H+ + 1-Octanal (rxn35715; gapfilling)
NAD + 2-Ethyl-1-hexanol <=> NADH + H+ + 1-Octanal (rxn35716; gapfilling)
NADP + 2-Ethyl-1-hexanol => NADPH + 9 H+ + alpha-Tolualdehyde (rxn35717; gapfilling)
NAD + 2-Ethyl-1-hexanol => NADH + 9 H+ + alpha-Tolualdehyde (rxn35718; gapfilling)
NAD + 2-trans,6-trans-Farnesol <=> NADH + H+ + 2-trans,6-trans-Farnesal (rxn35719; gapfilling)
NADP + 1-methyl-1-propanol <=> NADPH + H+ + Butanal (rxn35736; gapfilling)
NAD + 1-methyl-1-propanol <=> NADH + H+ + Butanal (rxn35737; gapfilling)
NADPH + H+ + (Z)-2-buten-1-ol => NADP + n-Butanol (rxn35738; gapfilling)
NADH + H+ + (Z)-2-buten-1-ol => NAD + n-Butanol (rxn35739; gapfilling)
NADP + n-Butanol <=> NADPH + H+ + isobutanal (rxn35740; gapfilling)
NAD + n-Butanol <=> NADH + H+ + isobutanal (rxn35741; gapfilling)
NADP + n-Butanol <=> NADPH + 3 H+ + (Z)-but-2-enal (rxn35742; gapfilling)
NAD + n-Butanol <=> NADH + 3 H+ + (Z)-but-2-enal (rxn35743; gapfilling)
NADP + H+ + 3-Hexenol <=> NADPH + hexanal (rxn35748; gapfilling)
NAD + H+ + 3-Hexenol <=> NADH + hexanal (rxn35749; gapfilling)
NADP + H+ + (-)-trans-Isopiperitenol <=> NADPH + 4-isopropylcyclohexenecarbaldehyde (rxn35884; gapfilling)
NAD + H+ + (-)-trans-Isopiperitenol <=> NADH + 4-isopropylcyclohexenecarbaldehyde (rxn35885; gapfilling)
NADP + 1-octadecanol <=> NADPH + 3 H+ + 9-octadecenal (rxn35920; gapfilling)
NAD + 1-octadecanol <=> NADH + 3 H+ + 9-octadecenal (rxn35921; gapfilling)
NAD + (E)-2-pentenol <=> NADH + H+ + (E)-2-penten-1-al (rxn35981; gapfilling)
NADP + methylbutenol <=> NADPH + H+ + (E)-2-penten-1-al (rxn35982; gapfilling)
NAD + methylbutenol <=> NADH + H+ + (E)-2-penten-1-al (rxn35983; gapfilling)
NADP + H+ + (E)-2-pentenol <=> NADPH + pentanal (rxn35986; gapfilling)
NAD + H+ + (E)-2-pentenol <=> NADH + pentanal (rxn35987; gapfilling)
NADPH + H+ + (Z)-2-buten-1-ol => NADP + 1-methyl-1-propanol (rxn35988; gapfilling)
NADH + H+ + (Z)-2-buten-1-ol => NAD + 1-methyl-1-propanol (rxn35989; gapfilling)
NADP + H+ + methylbutenol <=> NADPH + pentanal (rxn35990; gapfilling)
NAD + H+ + methylbutenol <=> NADH + pentanal (rxn35991; gapfilling)
NADPH + Decanal => NADP + 5 H+ + (-)-trans-Isopiperitenol (rxn36044; gapfilling)
NADH + Decanal => NAD + 5 H+ + (-)-trans-Isopiperitenol (rxn36045; gapfilling)
NADP + 1-methyl-1-propanol <=> NADPH + H+ + isobutanal (rxn36048; gapfilling)
NAD + 1-methyl-1-propanol <=> NADH + H+ + isobutanal (rxn36049; gapfilling)
NADP + 1-methyl-1-propanol <=> NADPH + 3 H+ + (Z)-but-2-enal (rxn36050; gapfilling)
NAD + 1-methyl-1-propanol <=> NADH + 3 H+ + (Z)-but-2-enal (rxn36051; gapfilling)
NADP + 1-Octanol <=> NADPH + H+ + 1-Octanal (rxn36054; gapfilling)
NADP + 1-docosanol <=> NADPH + H+ + docosanal (rxn36096; gapfilling)
NAD + 1-docosanol <=> NADH + H+ + docosanal (rxn36097; gapfilling)
NADP + 1-eicosanol <=> NADPH + H+ + eicosanal (rxn36103; gapfilling)
NAD + 1-eicosanol <=> NADH + H+ + eicosanal (rxn36104; gapfilling)
NADP + 1-tetradecanol <=> NADPH + H+ + tetradecanal (rxn36137; gapfilling)
NAD + 1-tetradecanol <=> NADH + H+ + tetradecanal (rxn36138; gapfilling)
NADP + 1-Triacontanol <=> NADPH + H+ + triacontanal (rxn36141; gapfilling)
NAD + 1-Triacontanol <=> NADH + H+ + triacontanal (rxn36142; gapfilling)
NADPH + 5 H+ + 21,24-triacontadienal => NADP + 1-Triacontanol (rxn36143; gapfilling)
NADH + 5 H+ + 21,24-triacontadienal => NAD + 1-Triacontanol (rxn36144; gapfilling)
NADP + 1-Triacontanol <=> NADPH + 3 H+ + 5-triacontenal (rxn36145; gapfilling)
NAD + 1-Triacontanol <=> NADH + 3 H+ + 5-triacontenal (rxn36146; gapfilling)
NADP + 1-Triacontanol <=> NADPH + 3 H+ + 16-triacontenal (rxn36147; gapfilling)
NAD + 1-Triacontanol <=> NADH + 3 H+ + 16-triacontenal (rxn36148; gapfilling)
NADP + (R)-1,2-Propanediol <=> NADPH + H+ + L-Lactaldehyde (rxn36304; gapfilling)
NAD + (R)-1,2-Propanediol <=> NADH + H+ + L-Lactaldehyde (rxn36305; gapfilling)
NADP + (R)-1,2-Propanediol <=> NADPH + 3 H+ + 2-Oxopropanal (rxn36306; gapfilling)
NAD + (R)-1,2-Propanediol <=> NADH + 3 H+ + 2-Oxopropanal (rxn36307; gapfilling)
NADP + Methanol <=> NADPH + Formaldehyde + H+ (rxn36320; gapfilling)
NADP + 1-Octanol => NADPH + 9 H+ + alpha-Tolualdehyde (rxn36328; gapfilling)
NAD + 1-Octanol => NADH + 9 H+ + alpha-Tolualdehyde (rxn36329; gapfilling)
H2O + NADP + 2-trans,6-trans-Farnesal <=> NADPH + 2 H+ + Farnesoic acid (rxn36330; gapfilling)
H2O + NADP + 4 H+ + 2-trans,6-trans-Farnesal => NADPH + Pentadecylic acid (rxn36331; gapfilling)
H2O + NAD + 4 H+ + 2-trans,6-trans-Farnesal => NADH + Pentadecylic acid (rxn36332; gapfilling)
H2O + NADP + eicosanal <=> NADPH + 12 H+ + (5Z,7E,9E,14Z,17Z)-Eicosapentaenoate (rxn36333; gapfilling)
H2O + NAD + eicosanal <=> NADH + 12 H+ + (5Z,7E,9E,14Z,17Z)-Eicosapentaenoate (rxn36334; gapfilling)
H2O + NADP + eicosanal <=> NADPH + 12 H+ + Eicosapentaenoic acid (rxn36347; gapfilling)
H2O + NAD + eicosanal <=> NADH + 12 H+ + Eicosapentaenoic acid (rxn36348; gapfilling)
H2O + NADP + eicosanal <=> NADPH + 2 H+ + Arachidic acid (rxn36361; gapfilling)
H2O + NAD + eicosanal <=> NADH + 2 H+ + Arachidic acid (rxn36362; gapfilling)
H2O + NADP + eicosanal <=> NADPH + 10 H+ + Arachidonate (rxn36375; gapfilling)
H2O + NAD + eicosanal <=> NADH + 10 H+ + Arachidonate (rxn36376; gapfilling)
H2O + NADP + Butanal <=> NADPH + 2 H+ + Butyrate (rxn36389; gapfilling)
H2O + NADP + (Z)-2-buten-1-ol => NADPH + 2 H+ + Butyrate (rxn36390; gapfilling)
H2O + NAD + (Z)-2-buten-1-ol => NADH + 2 H+ + Butyrate (rxn36391; gapfilling)
H2O + NADP + isobutanal <=> NADPH + 2 H+ + Butyrate (rxn36392; gapfilling)
H2O + NAD + isobutanal <=> NADH + 2 H+ + Butyrate (rxn36393; gapfilling)
H2O + NADP + (Z)-but-2-enal => NADPH + Butyrate (rxn36394; gapfilling)
H2O + NAD + (Z)-but-2-enal => NADH + Butyrate (rxn36395; gapfilling)
H2O + NADP + 3-Hexenal => NADPH + Hexanoate (rxn36396; gapfilling)
H2O + NAD + 3-Hexenal => NADH + Hexanoate (rxn36397; gapfilling)
H2O + NADP + docosanal <=> NADPH + 14 H+ + Docosahexaenoic acid (rxn36406; gapfilling)
H2O + NAD + docosanal <=> NADH + 14 H+ + Docosahexaenoic acid (rxn36407; gapfilling)
H2O + NADP + 9-octadecenal <=> NADPH + 6 H+ + (Z,Z)-9,12-Octadecadienoic acid (rxn36408; gapfilling)
H2O + NAD + 9-octadecenal <=> NADH + 6 H+ + (Z,Z)-9,12-Octadecadienoic acid (rxn36409; gapfilling)
H2O + NADP + docosanal => NADPH + 12 H+ + (2E,4E,6E,8E,10E)-docosapentaenoic acid (rxn36410; gapfilling)
H2O + NAD + docosanal => NADH + 12 H+ + (2E,4E,6E,8E,10E)-docosapentaenoic acid (rxn36411; gapfilling)
H2O + NADP + eicosanal <=> NADPH + 4 H+ + Icosenoic acid (rxn36414; gapfilling)
H2O + NAD + eicosanal <=> NADH + 4 H+ + Icosenoic acid (rxn36415; gapfilling)
H2O + NADP + 2 H+ + 4-isopropylcyclohexenecarbaldehyde <=> NADPH + Decanoate (rxn36440; gapfilling)
H2O + NAD + 2 H+ + 4-isopropylcyclohexenecarbaldehyde <=> NADH + Decanoate (rxn36441; gapfilling)
NADPH + 8 H+ + 9,12-(Z,Z)-octadecadien-6-ynoate => H2O + NADP + 9-octadecenal (rxn36446; gapfilling)
NADH + 8 H+ + 9,12-(Z,Z)-octadecadien-6-ynoate => H2O + NAD + 9-octadecenal (rxn36447; gapfilling)
NADPH + 10 H+ + 9,12,15-(Z,Z,Z)-octadecatrien-6-ynoate => H2O + NADP + 9-octadecenal (rxn36450; gapfilling)
NADH + 10 H+ + 9,12,15-(Z,Z,Z)-octadecatrien-6-ynoate => H2O + NAD + 9-octadecenal (rxn36451; gapfilling)
H2O + NADP + 9-octadecenal <=> NADPH + 2 H+ + Elaidinsaure (rxn36452; gapfilling)
H2O + NAD + 9-octadecenal <=> NADH + 2 H+ + Elaidinsaure (rxn36453; gapfilling)
H2O + NADP + 9-octadecenal <=> NADPH + 4 H+ + 18:2delta9cis,12trans (rxn36456; gapfilling)
H2O + NAD + 9-octadecenal <=> NADH + 4 H+ + 18:2delta9cis,12trans (rxn36457; gapfilling)

These steps belong to the pathway Other reactions. (part 35 of 37)